S-Adenosyl-L-Methionine Cycle (SMP0002092, PW002080)

Organism: Escherichia coli
Category: Metabolite Pathway / Metabolic

Description:
The S-adenosyl-L-methionine cycle starts with S-adenosyl-L-methionine reacting with (a demethylated methyl donor ) dimethylglycine resulting in the release of a hydrogen ion, a betain (a methylated methyl donor) and a S-adenosyl-L-homocysteine. The s-adenosyl-L-homocysteine reacts with a water molecule through a S-adenosylhomocysteine nucleosidase resulting in the release of a adenine and a ribosyl-L-homocysteine. This compound in turn reacts with a s-ribosylhomocysteine lyase resulting in the release of a l-homocysteine and a autoinducer 2. The L-homocysteine reacts with a N5-methyl-tetrahydropteroyl tri-L-glutamate through a methionine synthase resulting in the release of a tetrahydropteroyl tri-L-glutamate and a methione. The methionine in turn reacts with a water molecule and ATP molecule through a methionine adenosyltransferase resulting in the release of a diphosphate, a phosphate and a s-adenosyl-L-methionine.

Steps:
1. S-Adenosylhomocysteine + Water => Adenine + S-ribosyl-L-homocysteine; catalyst: 5'-methylthioadenosine/S-adenosylhomocysteine nucleosidase (mtn); EC 3.2.2.9
2. S-ribosyl-L-homocysteine => Homocysteine + autoinducer 2; catalyst: S-ribosylhomocysteine lyase (luxS); EC 4.4.1.21
3. 5-Methyltetrahydrofolic acid + Homocysteine => Tetrahydrofolic acid + L-Methionine; catalyst: Methionine synthase (metH); EC 2.1.1.13
4. Water + L-Methionine + Adenosine triphosphate => Pyrophosphate + Phosphate + S-Adenosylmethionine; catalyst: methionine adenosyltransferase (metK); EC 2.5.1.6
5. Dimethylglycine + S-Adenosylmethionine => Betaine + S-Adenosylhomocysteine + Hydrogen Ion

Proteins:
Methionine synthase (metH, P13009); 5'-methylthioadenosine/S-adenosylhomocysteine nucleosidase (mtn, P0AF12); S-adenosylmethionine synthase (metK, P0A817); S-ribosylhomocysteine lyase (luxS, P45578)

Metabolites:
5-Methyltetrahydrofolic acid; Adenine; Adenosine triphosphate; Dimethylglycine; Homocysteine; Hydrogen Ion; L-Methionine; Phosphate; Pyrophosphate; S-Adenosylhomocysteine; S-Adenosylmethionine; S-ribosyl-L-homocysteine; Tetrahydrofolic acid; Water; autoinducer 2; Betaine

References:
PMID 20417170, PMID 9524204, PMID 8941345, PMID 2157212, PMID 9205837, PMID 9278503, PMID 16738553, PMID 2185137, PMID 2668277, PMID 8369296, PMID 6094561, PMID 8231813